Ligand: compound 2q [PMID: 30986068]
Type: synthetic organic

Targets:
- phosphatidylinositol-4,5-bisphosphate 3-kinase catalytic subunit alpha [PIK3CA] (inhibitor, inhibition; pIC50 6.6; human; PMID 30986068)
- phosphatidylinositol-4,5-bisphosphate 3-kinase catalytic subunit beta [PIK3CB] (inhibitor, inhibition; pIC50 5.3; human; PMID 30986068)
- phosphatidylinositol-4,5-bisphosphate 3-kinase catalytic subunit delta [PIK3CD] (inhibitor, inhibition, selective; pIC50 8.4; human; PMID 30986068)
- phosphatidylinositol-4,5-bisphosphate 3-kinase catalytic subunit gamma [PIK3CG] (inhibitor, inhibition; pIC50 5.4; human; PMID 30986068)